Protein kinase superfamily, ADCK protein kinase
Organism: Homo sapiens
Source: UniProt family, family

Members (5):
- ADCK1, ADCK2, ADCK5, COQ8A, COQ8B